DNA Replication Factor A (DNA Replication Factor A [nucleoplasm])
Signalling relations curated in SPIKE. Organism: Homo sapiens.
Generated from Reactome DNA_Replication_Factor_A__nucleoplasm_1. Matched to Reactome RPA heterotrimer [nucleoplasm]

- Complex with members: RPA1, RPA2, RPA3, RPA4
- Member of: Processive complex:Okazaki fragment:Flap:RPA heter (complex)